Category: TDE1
Organism: Homo sapiens
Source: UniProt family, family

Members (5):
1. SERINC1, SERINC2, SERINC3, SERINC4, SERINC5